Relations of Homo sapiens SNORD21 in Comparative Toxicogenomics Database, through Pathway Commons

SNORD21 is affected by (-)-epigallocatechin 3-gallate [PMID 22079256]; Resveratrol [PMID 23557933]; Zinc deficiency [PMID 22171008]; bisphenol A [PMID 30903817]; doxorubicin [PMID 29803840]; potassium chromate [PMID 22079256]; valproic acid [PMID 29154799]; versicolorin A [PMID 32106047].